Curated chemical-gene interactions, Comparative Toxicogenomics Database
Organism: Homo sapiens

Interactions in context:
- the compound binds to and results in decreased activity of PTGER4 protein (PMID 18287210)

Compound: N-((4-(5,9-diethoxy-6-oxo-6,8-dihydro-7H-pyrrolo(3,4-g)quinolin-7-yl)-3-methylbenzyl)sulfonyl)-2-(2-methoxyphenyl)acetamide (MeSH C528911)
